Equation: 3-hydroxybenzoate + NADH + O2 + H(+) = 2,5-dihydroxybenzoate + NAD(+) + H2O
Participants:
- 3-hydroxybenzoate: CHEBI:16193; formula C7H5O3, charge -1; SMILES O=C([O-])c1cccc(O)c1
- NADH [NADH(2−)]: CHEBI:57945; formula C21H27N7O14P2, charge -2; SMILES NC(=O)C1=CN([C@@H]2O[C@H](COP(=O)([O-])OP(=O)([O-])OC[C@H]3O[C@@H](n4cnc5c(N)ncnc54)[C@H](O)[C@@H]3O)[C@@H](O)[C@H]2O)C=CC1
- O2 [dioxygen]: CHEBI:15379; formula O2, charge 0; SMILES O=O
- H(+) [hydron]: CHEBI:15378; formula H, charge 1; SMILES [H+]
- 2,5-dihydroxybenzoate: CHEBI:58044; formula C7H5O4, charge -1; SMILES O=C([O-])c1cc(O)ccc1O
- NAD(+) [NAD(1−)]: CHEBI:57540; formula C21H26N7O14P2, charge -1; SMILES NC(=O)c1ccc[n+]([C@@H]2O[C@H](COP(=O)([O-])OP(=O)([O-])OC[C@H]3O[C@@H](n4cnc5c(N)ncnc54)[C@H](O)[C@@H]3O)[C@@H](O)[C@H]2O)c1
- H2O [water]: CHEBI:15377; formula H2O, charge 0; SMILES O
Reaction SMILES (left to right): O=C([O-])C1=CC(O)=CC=C1.NC(=O)C1=CN([C@@H]2O[C@H](COP(=O)([O-])OP(=O)([O-])OC[C@H]3O[C@@H](N4C=NC5=C4N=CN=C5N)[C@H](O)[C@@H]3O)[C@@H](O)[C@H]2O)C=CC1.O=O.[H+]>>O=C([O-])C1=C(O)C=CC(O)=C1.NC(=O)C1=CC=C[N+]([C@@H]2O[C@H](COP(=O)([O-])OP(=O)([O-])OC[C@H]3O[C@@H](N4C=NC5=C4N=CN=C5N)[C@H](O)[C@@H]3O)[C@@H](O)[C@H]2O)=C1.[H]O[H]
Status: approved, chemically balanced.

Enzymes curated in Swiss-Prot (6 proteins, 5 organisms):
- Aquipseudomonas alcaligenes (Pseudomonas alcaligenes): hbzD (Q0QFQ1; physiological direction left-to-right; by similarity); xlnD (Q9F131; physiological direction left-to-right; experimental; PMID:16267294)
- Corynebacterium glutamicum (strain ATCC 13032 / DSM 20300 / JCM 1318 / BCRC 11384 / CCUG 27702 / LMG 3730 / NBRC 12168 / NCIMB 10025 / NRRL B-2784 / 534): Cgl3026 (Q8NLB6; physiological direction left-to-right; experimental; PMID:20806251)
- Klebsiella oxytoca: mhbM (Q5EXK1; physiological direction left-to-right; experimental; PMID:7729672)
- Polaromonas naphthalenivorans (strain CJ2): nagX (Q3S4B7; physiological direction left-to-right; experimental; PMID:17586666)
- Rhodococcus jostii (strain RHA1): RHA1_ro01869 (Q0SFK6; physiological direction left-to-right; experimental; PMID:22207056, PMID:23864660, PMID:24129570, PMID:26709612, PMID:28670303)

Literature: PMID:4357436, PMID:22207056

Enzyme classification: EC 1.14.13.24, 3-hydroxybenzoate 6-monooxygenase
Gene Ontology function: GO:0018669 3-hydroxybenzoate 6-monooxygenase activity
Cross-references: MetaCyc 3-HYDROXYBENZOATE-6-MONOOXYGENASE-RXN; KEGG R02589
Rhea entry RHEA:22692.
